20-hydroxyeicosa-6(Z),15(Z)-dienoic acid
Homo sapiens, Comparative Toxicogenomics Database, MeSH C494667

20-hydroxyeicosa-6(Z),15(Z)-dienoic acid results in decreased susceptibility to protein:
- CYP4Z1 (PMID 22841774)

Interactions in context:
- 20-hydroxyeicosa-6(Z),15(Z)-dienoic acid inhibits the reaction [20-hydroxy-5,8,11,14-eicosatetraenoic acid results in increased expression of ACTA2 mRNA] (PMID 36368619)
- 20-hydroxyeicosa-6(Z),15(Z)-dienoic acid inhibits the reaction [20-hydroxy-5,8,11,14-eicosatetraenoic acid results in increased expression of ACTA2 protein] (PMID 36368619)
- 20-hydroxyeicosa-6(Z),15(Z)-dienoic acid inhibits the reaction [20-hydroxy-5,8,11,14-eicosatetraenoic acid results in increased expression of COL1A1 mRNA] (PMID 36368619)
- 20-hydroxyeicosa-6(Z),15(Z)-dienoic acid inhibits the reaction [20-hydroxy-5,8,11,14-eicosatetraenoic acid results in increased expression of COL1A1 protein] (PMID 36368619)
- 20-hydroxyeicosa-6(Z),15(Z)-dienoic acid inhibits the reaction [CYP4Z1 protein results in increased expression of VEGFA mRNA] (PMID 22841774)
- 20-hydroxyeicosa-6(Z),15(Z)-dienoic acid inhibits the reaction [20-hydroxy-5,8,11,14-eicosatetraenoic acid results in increased phosphorylation of SMAD3 protein] (PMID 36368619)
- 20-hydroxyeicosa-6(Z),15(Z)-dienoic acid inhibits the reaction [20-hydroxy-5,8,11,14-eicosatetraenoic acid results in increased expression of TGFB1 mRNA] (PMID 36368619)
- 20-hydroxyeicosa-6(Z),15(Z)-dienoic acid inhibits the reaction [20-hydroxy-5,8,11,14-eicosatetraenoic acid results in increased expression of TGFB1 protein] (PMID 36368619)
